# APOD, apolipoprotein D (Homo sapiens)

Lipid-related gene in the LIPID MAPS Proteome Database (LMP002626). Gene ID 347. UniProt P05090.

Synonyms: -
Map Location: 3q29
Summary: This gene encodes a component of high density lipoprotein that has no marked similarity to other apolipoprotein sequences. It has a high degree of homology to plasma retinol-binding protein and other members of the alpha 2 microglobulin protein superfamily of carrier proteins, also known as lipocalins. This glycoprotein is closely associated with the enzyme lecithin:cholesterol acyltransferase - an enzyme involved in lipoprotein metabolism. [provided by RefSeq, Aug 2008]
Function: APOD occurs in the macromolecular complex with lecithin- cholesterol acyltransferase. It is probably involved in the transport and binding of bilin. Appears to be able to transport a variety of ligands in a number of different contexts.
Ptm: N-glycosylatd. N-glycan heterogeneity at Asn-65: Hex5HexNAc4 (major) and Hex6HexNAc5 (minor); at Asn-98: Hex5HexNAc4 (minor), dHex1Hex5HexNAc4 (major), dHex1Hex6HexNAc5 (minor) and dHex1Hex7HexNAc6 (minor). {ECO
Similarity: Belongs to the calycin superfamily. Lipocalin family.
Subcellular Location: Secreted.
Subunit: Homodimer. In plasma, also exists as a disulfide-linked heterodimer with APOA2.
Tissue Specificity: Expressed in liver, intestine, pancreas, kidney, placenta, adrenal, spleen, fetal brain tissue and tears.
GO function: cholesterol binding (IDA); lipid transporter activity (NAS)
GO process: aging (NAS); angiogenesis (NAS); brain development (ISS); glucose metabolic process (IDA); lipid metabolic process (IDA); lipid transport (NAS); negative regulation of T cell migration (IDA); negative regulation of cytokine production involved in inflammatory response (IDA); negative regulation of focal adhesion assembly (IMP); negative regulation of lipoprotein lipid oxidation (IDA); negative regulation of monocyte chemotactic protein-1 production (IDA); negative regulation of platelet-derived growth factor receptor signaling pathway (IDA); negative regulation of protein import into nucleus (IDA); negative regulation of smooth muscle cell proliferation (IDA); negative regulation of smooth muscle cell-matrix adhesion (IMP); peripheral nervous system axon regeneration (ISS); response to axon injury (ISS); response to drug (ISS); response to reactive oxygen species (IDA); tissue regeneration (ISS)
GO component: cytosolic ribosome (ISS); dendrite (ISS); endoplasmic reticulum (ISS); extracellular region (NAS); extracellular space (IDA); extracellular vesicular exosome (IDA); neuronal cell body (ISS); perinuclear region of cytoplasm (IDA)
Domains: Apolipoprotein D; Apolipoprotein D, vertebrates; Calycin; Calycin-like; Lipocalin; Lipocalin family conserved site; Lipocalin, ApoD type; Lipocalin/cytosolic fatty-acid binding domain